A compound

Properties
* Formula: C39H56N6O8
* Exact mass: 736.416
* Mol weight: 736.8973
* Sequence: 0 FA  1 Thr  2 Leu  3 Ala  5 Ala  6 Gln  (Cyclization: 1-6)
* Type: NRP
* Organism: Stigmatella aurantiaca
* Gene: 0 mchA [UP:Q50JA4]; 1-2 mchB [UP:Q50JA3]; 3-6 mchC [UP:Q50JA2]

Name of this compound: Myxochromide S2
KEGG compound C15715

Comment
* 1 Thr is modified by N-methyl. (i.e. N-Methylthreonine, MeThr)

Cross-references
* PubChem: 47205041
* ChEBI: 80045
* NIKKAJI: J2.795.766H
